prenylated FMNH2 biosynthesis

Organisms with evidence: Escherichia coli str. K-12 substr. MG1655, Synechocystis sp. PCC 6803, Pseudomonas aeruginosa, Saccharomyces cerevisiae
Source: MetaCyc

Reaction steps:
1. prenyl diphosphate + H2O => prenyl phosphate + phosphate + H+ (EC 3.1.3.af; RXN0-7309)
   enzyme: dimethylallyl diphosphate pyrophosphatase [Escherichia coli], encoded by nudF (b3034), nudJ (b1134); located in cytosol
2. prenol + ATP => prenyl phosphate + ADP + H+ (EC 2.7.1.-; RXN0-7298)
   enzyme: isopentenol kinase [Escherichia coli], encoded by thiM (b2104); cofactors: Mg2+; located in cytosol
3. FMNH2 + prenyl phosphate => prenylated FMNH2 + phosphate (EC 2.5.1.129; RXN-16937)
   enzyme: flavin prenyltransferase [Synechocystis sp. PCC 6803], encoded by ubiX (slr1099)
   enzyme: flavin prenyltransferase [Escherichia coli], encoded by ubiX (b2311); located in cytosol
   enzyme: FMN prenyltransferase [Pseudomonas aeruginosa], encoded by ubiX (PA4019)
   enzyme: flavin prenyltransferase [Saccharomyces cerevisiae], encoded by PAD1 (YDR538W); located in cytoplasm
   follows step 1

Genes (5): nudF, nudJ, thiM, ubiX, PAD1

Identifier: PWY0-1597
Pathway class: Flavin Biosynthesis
Linked pathways: prenyl diphosphate -> methylerythritol phosphate pathway I
Expected taxonomic range: Archaea; Fungi; Bacteria
